butin
Cricetulus griseus, Comparative Toxicogenomics Database, MeSH C051437

Butin results in increased phosphorylation of protein:
- AKT1 (PMID 19631197)

Butin results in increased expression of mRNA:
- OGG1 (PMID 19631197)

Butin results in increased expression of protein:
- OGG1 (PMID 19631197)

Butin results in increased activity of protein:
- SOD2 (PMID 22253095)

Interactions in context:
- butin inhibits the reaction [2-(4-morpholinyl)-8-phenyl-4H-1-benzopyran-4-one results in decreased phosphorylation of AKT1 protein] (PMID 19631197)
- butin inhibits the reaction [Hydrogen Peroxide results in decreased phosphorylation of AKT1 protein] (PMID 19631197)
- 2-(4-morpholinyl)-8-phenyl-4H-1-benzopyran-4-one inhibits the reaction [butin results in increased activity of NFE2L2 protein] (PMID 22253095)
- [2-(4-morpholinyl)-8-phenyl-4H-1-benzopyran-4-one inhibits the reaction [butin results in increased activity of NFE2L2 protein]] which results in decreased activity of SOD2 protein (PMID 22253095)
- [2-(4-morpholinyl)-8-phenyl-4H-1-benzopyran-4-one inhibits the reaction [butin results in increased activity of NFE2L2 protein]] which results in decreased expression of SOD2 (PMID 22253095)
- butin affects the localization of and results in increased activity of NFE2L2 protein (PMID 22253095)
- butin inhibits the reaction [Hydrogen Peroxide results in decreased expression of NFE2L2 protein] (PMID 22253095)
- butin promotes the reaction [NFE2L2 protein results in increased expression of SOD2] (PMID 22253095)
- Hydrogen Peroxide inhibits the reaction [butin affects the localization of and results in increased activity of NFE2L2 protein] (PMID 22253095)
- NFE2L2 protein affects the reaction [butin inhibits the reaction [Hydrogen Peroxide results in decreased expression of SOD2 protein]] (PMID 22253095)
- NFE2L2 protein affects the reaction [butin results in increased activity of SOD2 protein] (PMID 22253095)
- butin inhibits the reaction [2-(4-morpholinyl)-8-phenyl-4H-1-benzopyran-4-one results in decreased expression of OGG1 protein] (PMID 19631197)
- butin inhibits the reaction [Hydrogen Peroxide results in decreased expression of OGG1 mRNA] (PMID 19631197)
- butin inhibits the reaction [Hydrogen Peroxide results in decreased expression of OGG1 protein] (PMID 19631197)
- butin inhibits the reaction [Hydrogen Peroxide results in decreased expression of SOD2 mRNA] (PMID 22253095)
- butin inhibits the reaction [Hydrogen Peroxide results in decreased expression of SOD2 protein] (PMID 22253095)
- SOD2 protein affects the reaction [butin results in decreased susceptibility to Hydrogen Peroxide] (PMID 22253095)
